# T-box(Ala) regulon

Organism: Clostridium leptum DSM 753
Source: RegPrecise 3
Regulator type: RNA regulatory element
Size: 1 genes in 1 operons
Method: comparative genomics reconstruction; positions are relative to the first gene's start codon

Regulated operons:
Operon alaS
  Element: AATAGGCTGTGAAGG... at -245 (score 84.3)
  alaS (CLOLEP_01892): Alanyl-tRNA synthetase (EC 6.1.1.7)

Biological process: Amino acid metabolism
Effector: Ala-tRNA
Regulator family: RF00230
Regulog: T-box(Ala) - Clostridiaceae
